MNXR146729: Uricase

Reaction: urate + O2 + 2 H2O = CO2 + H2O2 + allantoin
Mass and charge balanced.
Compounds:
- urate (MNXM1105965; chebi:17775), C5H4N4O3, charge 0, SMILES O=C1NC(=O)C2=C(N1)NC(=O)N2
- O2 (MNXM735438; chebi:15379), O2, charge 0, SMILES O=O
- H2O (WATER; mnx:WATER), H2O, charge 0, SMILES [H]O[H]
- CO2 (MNXM13; chebi:16526), CO2, charge 0, SMILES O=C=O
- H2O2 (MNXM732620; chebi:16240), H2O2, charge 0, SMILES [H]OO[H]
- allantoin (MNXM738834; chebi:15676), C4H6N4O3, charge 0, SMILES NC(=O)NC1NC(=O)NC1=O
EC numbers: 1.7.3.3 (factor independent urate hydroxylase)

The same reaction in each source database:
- BiGG URIC (Uricase): Allantoin + CO2 CO2 + Hydrogen peroxide = 2 H2O H2O + O2 O2 + Urate C5H4N4O3
- ModelSEED rxn09370 (RXN-7610.c; uricase): 2 H2O + O2 + Urate = CO2 + H2O2 + Allantoin
